Gcn1 (MGI:MGI:2444248)
Organism: Mus musculus
Type: Gene Ontology causal activity model

Annotated activities:
- Gcn1 has protein binding; input Impact [physical interaction: PMID 15937339]